Organism: Homo sapiens
Source: UniProt tissue, tissue

Members (8):
- ANKRD2, DNASE1L1, DTNA, ITGB1BP2, NEURL2, POU5F2, SLC2A4, STBD1

Category: Cardiac muscles